Pathway: heme A biosynthesis
Organism: Erythrobacter litoralis (strain HTCC2594)

Class: Porphyrin-containing compound metabolism

Sub-pathway: heme A from heme O
Step 1 of 1: Heme A synthase, gene ctaA (ELI_12850), UniProt Q2N6M9, EC 1.17.99.9
  Fe(II)-heme o + 2 A + H2O => Fe(II)-heme a + 2 AH2 [RHEA:63388]
  Cofactors: heme b
  Location: Cell membrane; Multi-pass membrane protein
  Function: Catalyzes the conversion of heme O to heme A by two successive hydroxylations of the methyl group at C8. The first hydroxylation forms heme I, the second hydroxylation results in an unstable dihydroxymethyl group, which spontaneously dehydrates, resulting in the formyl group of heme A.
  Evidence for the pathway: by sequence model
